Pathway: S-adenosyl-L-methionine biosynthesis
Organism: Rickettsia typhi (strain ATCC VR-144 / Wilmington)

Class: Amino-acid biosynthesis

Sub-pathway: S-adenosyl-L-methionine from L-methionine
Step 1 of 1: S-adenosylmethionine synthase, gene metK (RT0764), UniProt Q9RL99, EC 2.5.1.6
  L-methionine + ATP + H2O = S-adenosyl-L-methionine + phosphate + diphosphate [RHEA:21080]
  Cofactors: Mg(2+), K(+)
  Location: Cytoplasm
  Evidence for the pathway: by sequence model
